# Serine palmitoyltransferase 1 (LCB1, YMR296C, UniProt P25045); also called SPT 1, SPT1, Long chain base biosynthesis protein 1

Organism: Saccharomyces cerevisiae S288C
EC: 2.3.1.50
Location: Cytoplasm. Endoplasmic reticulum membrane; Multi-pass membrane protein
General function: Involved in transferase activity, transferring nitrogenous groups
Specific function: Component of serine palmitoyltransferase (SPT), which catalyzes the committed step in the synthesis of sphingolipids, the condensation of serine with palmitoyl CoA to form the long chain base 3-ketosphinganine

## Pathways
Biosynthesis of unsaturated fatty acids (PW002403); Biosynthesis of unsaturated fatty acids (icosanoyl) (PW002434); Biosynthesis of unsaturated fatty acids (stearoyl) (PW002435); Sphingolipid metabolism (PW002479); Biosynthesis of unsaturated fatty acids (ec01040); Sphingolipid metabolism (ec00600)

## Reactions
L-2-amino-3-oxobutanoic acid + Coenzyme A => Acetyl-CoA + Glycine
Palmityl-CoA + L-Serine => 3-Dehydrosphinganine + Carbon dioxide
Palmityl-CoA + L-Serine => 3-Dehydrosphinganine + Carbon dioxide + Coenzyme A

## Metabolites
Glycine; Coenzyme A; L-Serine; 3-Dehydrosphinganine; Palmityl-CoA; Acetyl-CoA; palmitoyl-CoA; L-2-amino-3-oxobutanoic acid; hydron; Carbon dioxide

## Gene Ontology
Function: binding; transferase activity, transferring nitrogenous groups; cofactor binding; pyridoxal phosphate binding; catalytic activity; transferase activity
Process: metabolic process; biosynthetic process

## References
PMID 2066332, PMID 9169872, PMID 17322287, PMID 8058731, PMID 10713067, PMID 11781309, PMID 14562095, PMID 14562106, PMID 15485854, PMID 17330950, PMID 20182505